# SDC2
Organism: Homo sapiens

Complexes listed under this subunit:
- Sdc2-Ephb2 complex: EPHB2, SDC2, EPHB1 [Compleat; PMID 11580899]